SynGO synapse annotation of Sipa1l2
GO-CAM causal activity model. Organism: Rattus norvegicus.
Rationale: Authors used an antibody generated against rat SIPA1L2 to detect the protein in rat hippocampal cultures. Confocal and super-resolution imaging (STED) shows colocalization of the protein with the presynaptic markers Synaptophysin and Bassoon.. Experimental description: Immunostainings were performed in primary rat cultures. Generation of the antibody used in this study is described in [PMID: 17961154]: "Full-length SPAR2 was cloned and sequenced after screening a k ZAPII (Stratagene, La Jolla, CA, USA) rat total brain cDNA library. (...) The first 93 amino acids of SPAR2 were expressed as glutathione-S- transferase (GST)-tagged fusion proteins in Escherichia coli BL21, purified, and used for generation of rabbit and guinea pig polyclonal antibodies. All antisera were affinity-purified using the appropriate recombinant fusion proteins."
Gene products: Sipa1l2

Annotated activities:
1. activity of Sipa1l2 [cell-based assay, confocal microscopy, immunodetection assay, super-resolution microscopy: PMID 31784514]
   occurs in: presynapse (part of glutamatergic synapse (part of hippocampal formation)) [PMID 31784514]